Protein: SIM2 (SIM bHLH transcription factor 2)
Species: Homo sapiens
Database: PhosphoSitePlus regulatory sites
Protein type: DNA-binding; Motility/polarity/chemotaxis
UniProt: Q14190

Modified sites with a known effect (1):
- S115 phosphorylation: ASVHLGLsQVELTGN | domain PAS | function: protein stabilization; molecular association, regulation | protein binding: BRCA1 (induced) | note: recruitment of RAD51 | PMID 30531838
